# RNF125
Type: protein
Organism: Homo sapiens
Identifier: Q96EQ8
Protein name: E3 ubiquitin-protein ligase RNF125

Targets:
RNF125 destabilizes DDX58 by polyubiquitination. PMID 17460044
RNF125 destabilizes IFIH1 by polyubiquitination. PMID 17460044